Relations between molecules in a Homo sapiens pathway from INOH.
Pathway Commons derived these pairs by rule from the database's reactions. Any PMIDs belong to those reactions, and may not test the pair. Where INOH names a whole class, such as kinases, every member is listed, tested or not.

- BMPR1A changes the state of SMAD1 [PMID 8653785, 9136927, 10232991, 10504300, 11100470, 11752631 and 6 more].
- BMPR1B changes the state of SMAD1 [PMID 8653785, 9136927, 9335504, 10232991, 10504300, 11100470 and 28 more].
- BMPR2 changes the state of BMPR1A, BMPR1B [PMID 7644468, 7791754, 11752591, 14687659, 16762360, 18021936].
- BMPR1A controls phosphorylation of SMAD1 [PMID 10232991, 10504300, 11752631, 14687659, 15871923, 16123801 and 3 more].
- BMPR1B controls phosphorylation of SMAD1 [PMID 9136927, 9335504, 10232991, 10504300, 11752631, 14687659 and 26 more].
- BMPR2 controls phosphorylation of BMPR1A, BMPR1B [PMID 11752591, 14687659, 16762360, 18021936].
- Found in complexes with one another: CREBBP, SMAD1, SMAD4, STAT3 [PMID 10205054, 10232991, 10673036, 10775259, 11752591, 14681455 and 6 more].
- Found in complexes with one another: BMPR1A, BMPR1B, BMPR2, SMAD1 [PMID 11752591, 14687659, 15871923].
- Found in complexes with one another: EP300, SMAD1, SMAD4, STAT3 [PMID 10205054, 10232991, 10673036, 11752591, 17719560].
- Found in complexes with one another: BMPR1A, BMPR1B, SMAD1, SMAD6 [PMID 11057902, 11784015, 14687659].
- Found in complexes with one another: SMAD1, SMAD4, ZNF423 [PMID 10775259].
- Found in complexes with one another: BMP2, BMPR1A, BMPR1B, BMPR2 [PMID 10232991, 10881198, 11752591, 14687659, 15871923].
- Found in complexes with one another: BMPR1A, BMPR1B, SMAD7 [PMID 11057902, 11784015].
- Found in complexes with one another: BAMBI, BMPR2 [PMID 11784015].

Genes (13): BAMBI, BMP2, BMPR1A, BMPR1B, BMPR2, CREBBP, EP300, SMAD1, SMAD4, SMAD6, SMAD7, STAT3, ZNF423

Pathway: BMP2 signaling pathway(through Smad) ( TGF-beta_BMP Diagram(MolecularVariation) )